SynGO synapse annotation of Rps9
GO-CAM causal activity model. Organism: Mus musculus.
Rationale: 14/5/2018 Pim rule: NAS_CPLX_1 rationale: Polyribosomes are present in dendritic spines (PMID:12165474, electron microscopy). RS9 is a generally accepted constituent of the ribosome. No functions of RS9 are known independent from the ribosomal complex. Inference to term 'ribosome (GO:0005840)' part_of 'postsynapse (GO:0098794)' is trivial. C_ref CC: PMID:12165474 (dendritic spine head) P_inf CC: SynGO ID #638 P_inf CC additional: - Collins et al.(2006), PMID:16635246, consensus, prep:psd - Distler et al.(2014), PMID:25211037, Table S1, prep:synapse Complex membership: RS9 protein is a fixed member of the 40S ribosomal subunit complex. - Shown in crystal structure (PMID:28138070, see Fig.1, name: us4) - GO annotations to 'structural constituent of ribosome' (ISO and IEA). Experimental description: Briefly adult mouse brains (2-16 months, 20 animals, 10 g wet weight) were homogenized ... p. 915

Annotated activities:
1. activity of Rps9 [PMID 16452087]
   occurs in: ribosome (part of postsynapse) [PMID 16452087]

Gene products: Rps9